Organisms with evidence: Haloarcula marismortui, Clostridium cochlearium, Methanococcus aeolicus, Escherichia coli str. K-12 substr. MG1655, Cupriavidus necator H16, Methanothermobacter thermautotrophicus, Saccharomyces cerevisiae, Pseudomonas aeruginosa
Source: MetaCyc
The source copy stores no step order; order and directions below are inferred from shared metabolites.

Reaction steps:
1. L-glutamate <=> (2S, 3S)-3-methylaspartate (EC 5.4.99.1)
   enzyme: glutamate mutase [Haloarcula marismortui], encoded by mamB (rrnAC0685) + mamA (rrnAC0684)
   enzyme: glutamate mutase [Clostridium cochlearium], encoded by glmE (P80077); cofactors: adenosylcobalamin; located in cytosol
   enzyme: glutamate mutase, gene not recorded (protein glutamate mutase σ subunit + glutamate mutase ε subunit); inhibited by hydrazine
   enzyme: glutamate mutase [Clostridium cochlearium], encoded by glmS; located in cytosol
   enzyme: glutamate mutase, encoded by mamA
2. (2S, 3S)-3-methylaspartate + 2-oxoglutarate => L-glutamate + methyloxaloacetate (EC 2.6.1.-)
   enzyme: β-methylaspartate aminotransferase, gene not recorded; inhibited by hydrogen cyanide, hydroxylamine, carboxymethoxylamine
3. H+ + methyloxaloacetate => 2-oxobutanoate + CO2
   no enzyme is linked to this step in the database
4. H+ + pyruvate + 2-oxobutanoate => (S)-2-aceto-2-hydroxybutanoate + CO2 (EC 2.2.1.6)
   enzyme: pyruvate:2-oxobutanoate acetaldehydetransferase (decarboxylating) [Methanococcus aeolicus], encoded by ilvB (O08353) + ilvN (O08354)
   enzyme: acetohydroxybutanoate synthase [Escherichia coli], encoded by ilvB (b3671) + ilvN (b3670); cofactors: thiamine diphosphate, FAD, Mg2+; inhibited by L-valine; located in cytosol
   enzyme: (S)-2-aceto-2-hydroxybutanoate synthase [Ralstonia eutropha], encoded by ilvH (Q0KCU3) + ilvB (Q0KCU4)
   enzyme: acetohydroxybutanoate synthase [Escherichia coli], encoded by ilvM (b3769); cofactors: FAD, thiamine diphosphate; inhibited by L-valine, L-leucine; located in cytosol
   enzyme: acetohydroxybutanoate synthase [Escherichia coli], encoded by ilvI (b0077) + ilvH (b0078); cofactors: thiamine diphosphate, Mg2+, FAD; inhibited by L-valine, L-leucine; located in cytosol
   enzyme: 2-aceto-2-hydroxy-butyrate synthase [Escherichia coli], encoded by ilvG (b4488)
5. H+ + (S)-2-aceto-2-hydroxybutanoate + NADPH => (R)-2,3-dihydroxy-3-methylpentanoate + NADP+ (EC 1.1.1.86)
   enzyme: (R)-2,3-dihydroxy-3-methylpentanoate:NADP+ oxidoreductase (isomerizing) [Escherichia coli], encoded by ilvC (b3774); located in cytosol
   enzyme: (R)-2,3-dihydroxy-3-methylpentanoate isomeroreductase [Ralstonia eutropha], encoded by ilvC (H16_A1037)
6. (R)-2,3-dihydroxy-3-methylpentanoate => (S)-3-methyl-2-oxopentanoate + H2O (EC 4.2.1.9)
   enzyme: 2,3-dihydroxy-3-methylvalerate hydro-lyase [Escherichia coli], encoded by ilvD (b3771); cofactors: a [4Fe-4S] iron-sulfur cluster; inhibited by sodium fluoride, p-chloromercuribenzoate; located in cytosol
   enzyme: dihydroxy-acid dehydratase [Methanothermobacter thermautotrophicus], encoded by ilvDD (MTH_1449)
   enzyme: 2,3-dihydroxy-3-methylvalerate hydro-lyase, gene not recorded (protein dihydroxy acid dehydratase subunit); cofactors: an iron-sulfur cluster, Fe2+, Co2+, Ni2+; inhibited by hydrogen cyanide, oxygen, Cu2+
   enzyme: (R)-2,3-dihydroxy-3-methylpentanoate dehydratase [Ralstonia eutropha], encoded by ilvD (Q0K7F8)
   enzyme: 2,3-Dihydroxy-3-methylvalerate dehydratase [Methanococcus aeolicus], encoded by ilvD
7. L-glutamate + (S)-3-methyl-2-oxopentanoate <=> L-isoleucine + 2-oxoglutarate (EC 2.6.1.42)
   enzyme: L-isoleucine:2-oxoglutarate aminotransferase [Saccharomyces cerevisiae], encoded by BAT1 (YHR208W)
   enzyme: branched-chain-amino-acid aminotransferase [Methanothermobacter thermautotrophicus], encoded by ilvE (MTH_1430); cofactors: pyridoxal 5'-phosphate
   enzyme: isoleucine transaminase [Escherichia coli], encoded by ilvE (b3770); cofactors: pyridoxal 5'-phosphate; located in cytosol
   enzyme: L-isoleucine:2-oxoglutarate aminotransferase [Pseudomonas aeruginosa], encoded by ilvE (PA5013); cofactors: pyridoxal 5'-phosphate
   enzyme: L-isoleucine:2-oxoglutarate aminotransferase [Methanococcus aeolicus], encoded by ilvE (A6UWA0)

Genes (15): mamB, mamA, glmE, glmS, ilvB, ilvN, ilvH, ilvM, ilvI, ilvG, ilvC, ilvD, ilvDD, BAT1, ilvE

This is the pathway L-isoleucine biosynthesis III

Identifier: PWY-5103
Pathway class: L-isoleucine Biosynthesis
Expected taxonomic range: Pseudomonadota
Key reactions: glutamate mutase
